Proposed map of the biochemical reactions of the methanol oxidation and assimilation pathways in B
Characterization of two transketolases encoded on the chromosome and the plasmid pBM19 of the facultative ribulose monophosphate cycle methylotroph Bacillus methanolicus. Benno Markert, et al. BMC Microbiol. 2014;14:7-7. PMC3905653, F1

Proposed map of the biochemical reactions of the methanol oxidation and assimilation pathways in B. methanolicus including the TA (dashed arrows) and the SBPase (solid arrows) variants of the RuMP pathway. Enzymes: MDH, methanol dehydrogenase (EC 1.1.1.244); HPS, 3-hexulose-6-phosphate synthase (EC 4.1.2.43); PHI, 6-phospho-3-hexuloisomerase (EC 5.3.1.27); PFK, 6-phosphofructokinase, (EC 2.7.1.11); FBA, fructose-bisphosphate aldolase (EC 4.1.2.13); TKT, transketolase (EC 2.2.1.1); GlpX, fructose-bisphosphatase (EC 3.1.3.1); TA, transaldolase (EC 2.2.1.2); RPE, ribulose- phosphate 3-epimerase (EC 5.1.3.1); RPI, ribose-5-phosphate isomerase (EC 5.3.1.6); Metabolites: H6-P, 3-hexulose 6-phosphate; F6-P, fructose-6-phosphate; FBP, fructose-1,6-bisphosphate; GAP, glyceraldehyde 3-phosphate; DHAP, dihydroxyacetone phosphate; E4-P, erythrose 4-phosphate; SBP, sedoheptulose 1,7-bisphosphate; S7-P, sedoheptulose-7-phosphate; Ri5-P, ribose 5-phosphate; X5P, xylulose 5-phosphate; Ru5P, ribulose 5-phosphate; The reactions are described in detail in the text. Adapted from [].
